Pecam1 (MGI:MGI:97537)
GO-CAM causal activity model. Organism: Mus musculus.

Annotated activities:
- Pecam1 acts causally upstream of or within endothelial cell morphogenesis (occurs in kidney epithelial cell) [PMID 17563397]
- Pecam1 acts causally upstream of or within endothelial cell migration (occurs in kidney epithelial cell) [PMID 17563397]
- Pecam1 acts causally upstream of or within regulation of cell migration [PMID 12890700]
- Pecam1 acts causally upstream of or within angiogenesis (occurs in kidney epithelial cell) [PMID 17563397]
- Pecam1 acts causally upstream of or within Rho protein signal transduction [PMID 12890700]
- Pecam1 acts causally upstream of or within positive regulation of tyrosine phosphorylation of STAT protein [PMID 11254359]
- Pecam1 acts causally upstream of or within endothelial cell-matrix adhesion (occurs in kidney epithelial cell) [PMID 17563397]
- Pecam1 acts causally upstream of or within wound healing [PMID 12890700]
- Pecam1 acts causally upstream of or within cell adhesion [PMID 20724702]
- Pecam1 has protein binding; input Clnk [PMID 10562326]
- Pecam1 has protein binding; input Stat5a [PMID 11254359]
- Pecam1 has protein binding; input Stat3 [PMID 11254359]
- Pecam1 has protein binding; input Dysf [PMID 20724702]
Other statements:
- Pecam1 (located in cell periphery) [PMID 21464233]
- Pecam1 (located in cell-cell contact zone) [PMID 20724702]
- Pecam1 (located in cytoplasm) [PMID 20724702]
- Pecam1 (located in external side of plasma membrane) [PMID 16455951]
- Pecam1 (located in membrane (part of epithelial cell)) [PMID 16691571]
- Pecam1 (located in membrane raft) [PMID 12890700]
- Pecam1 (located in plasma membrane) [PMID 12736726]
- Pecam1 (located in smooth muscle contractile fiber (part of heart)) [PMID 18332105]
- Pecam1 (located in smooth muscle contractile fiber (part of smooth muscle tissue)) [PMID 18332105]